Reaction: 3-Chloro-cis,cis-muconate <=> Protoanemonin + Hydrochloric acid + CO2
KEGG reaction R05390

Equation:
3-Chloro-cis,cis-muconate <=> Protoanemonin + Hydrochloric acid + CO2

Compounds:
* CO2 (C00011, CO2)
* Hydrochloric acid (C01327, HCl)
* 3-Chloro-cis,cis-muconate (C03585, C6H5ClO4)
* Protoanemonin (C07090, C5H4O2)

Substrate-product pairs:
* 3-Chloro-cis,cis-muconate / Protoanemonin (RC01356)

Pathways:
* Chlorocyclohexane and chlorobenzene degradation (map00361)
* Microbial metabolism in diverse environments (map01120)

Enzymes:
* muconate cycloisomerase (EC 5.5.1.1)

Orthologs:
* muconate cycloisomerase (catB, K01856)

Comment:
* possible multi-step reaction
* Ref.: 1. PMID:7493952
